Reaction: H(+) (MNXM1) + beta-D-ribofuranose (MNXM3548) + NADPH (MNXM738702) = NADP(+) (MNXM5) + xylitol (MNXM737068)
Mass and charge balanced.
Compounds:
- H(+) (MNXM1; mnx:PROTON), H, charge 1, SMILES [H+]
- beta-D-ribofuranose (MNXM3548; chebi:47002), C5H10O5, charge 0, SMILES OC[C@H]1O[C@@H](O)[C@H](O)[C@@H]1O
- NADPH (MNXM738702; chebi:57783), C21H26N7O17P3, charge -4, SMILES NC(=O)C1=CN([C@@H]2O[C@H](COP(=O)([O-])OP(=O)([O-])OC[C@H]3O[C@@H](N4C=NC5=C4N=CN=C5N)[C@H](OP(=O)([O-])[O-])[C@@H]3O)[C@@H](O)[C@H]2O)C=CC1
- NADP(+) (MNXM5; chebi:58349), C21H25N7O17P3, charge -3, SMILES NC(=O)C1=CC=C[N+]([C@@H]2O[C@H](COP(=O)([O-])OP(=O)([O-])OC[C@H]3O[C@@H](N4C=NC5=C4N=CN=C5N)[C@H](OP(=O)([O-])[O-])[C@@H]3O)[C@@H](O)[C@H]2O)=C1
- xylitol (MNXM737068; chebi:17151), C5H12O5, charge 0, SMILES OC[C@@H](O)[C@H](O)[C@@H](O)CO

The same reaction in each source database:
- ModelSEED: NADP + Xylitol = NADPH + H+ + beta-D-Ribofuranose

Names: Aldose reductase; ALDEHYDE-REDUCTASE-RXN.c.araexp.CPD0-1108_NADP_NADPH_XYLITOL; Polyol dehydrogenase (NADP+); ALDEHYDE-REDUCTASE-RXN.d.araexp.CPD0-1108_NADP_NADPH_XYLITOL; aldose reductase
EC numbers: 1.1.1.21 (aldose reductase)
Source identifiers: ModelSEED rxn37664, ModelSEED rxn37669
MetaNetX MNXR182435
